# PTGDR, prostaglandin D2 receptor (DP) (Macaca mulatta)

Lipid-related gene in the LIPID MAPS Proteome Database (LMP014723). Gene ID 707918. UniProt F7HTJ3.

Alternate names: prostaglandin D2 receptor (DP);
Map Location: chromosome:7
KEGG pathways: Neuroactive ligand-receptor interaction
GO function: prostaglandin D receptor activity (IEA); prostaglandin J receptor activity (IEA)
GO process: adenosine metabolic process (IEA); cellular response to prostaglandin D stimulus (IEA); inflammatory response (IEA); male sex determination (IEA); sleep (IEA)
GO component: integral component of membrane (IEA); plasma membrane (IEA)
Domains: G protein-coupled receptor, rhodopsin-like; GPCR, rhodopsin-like, 7TM; Prostaglandin D receptor; Prostanoid receptor